Drug: Sipuleucel-T (USP)
KEGG drug D06644
Also called: Provenge (TN)

Properties:
  Type: Cellular therapy product

Efficacy:
  Antineoplastic, Autologous CD54+ cell

Diseases:
  Prostate cancer, castrate-resistant

Classification:
  Anatomical Therapeutic Chemical (ATC) classification > L ANTINEOPLASTIC AND IMMUNOMODULATING AGENTS > L03 IMMUNOSTIMULANTS > L03A IMMUNOSTIMULANTS > L03AX Other immunostimulants > L03AX17 Sipuleucel-T
  New drug approvals in the USA [br08319.html] > Cellular and gene therapy products
  New drug approvals in the USA, Europe and Japan [br08328.html] > Approval dates by FDA, EMA and PMDA

Comment:
  Cancer vaccine (Product is a specific actie immunotherapeutic composed of antigen-loaded autologous antigen presenting cells designed to stimulate a T cell immune response specific for the tumor associated antigen prostatic acid phosphatase.)
  ATC code: L03AX17
  Product: D06644<US>

Cross-references:
  CAS: 917381-47-6
  PubChem: 47208295
